Reaction: 1,2-Diacyl-sn-glycerol(20:5(5Z,8Z,11Z,14Z,17Z)/16:0) + Digalactosyl-diacylglycerol(18:1(9Z)/16:3(6Z,9Z,12Z)) = 1,2-Diacyl-3-O-galactosyl-sn-glycerol(18:1(9Z)/16:3(6Z,9Z,12Z)) + 1,2-Diacyl-3-O-galactosyl-sn-glycerol(20:5(5Z,8Z,11Z,14Z,17Z)/16:0)
Not balanced or not checked.

The same reaction in each source database:
- BiGG: 1,2-Diacyl-sn-glycerol(20:5(5Z,8Z,11Z,14Z,17Z)/16:0) + Digalactosyl-diacylglycerol(18:1(9Z)/16:3(6Z,9Z,12Z)) = 1,2-Diacyl-3-O-galactosyl-sn-glycerol(20:5(5Z,8Z,11Z,14Z,17Z)/16:0) + 1,2-Diacyl-3-O-galactosyl-sn-glycerol(18:1(9Z)/16:3(6Z,9Z,12Z))

Names: Galactolipid galactosyltransferase(18:1(9Z)/16:3(6Z,9Z,12Z))

Source identifiers: BiGG GGGT_OLE_HDTE_7_h
MetaNetX MNXR157731
